A compound

Properties
- Formula: C20H24O6
- Exact mass: 360.1573
- Mol weight: 360.40

Classification
- Phytochemical compounds > Terpenoids > Sesquiterpenoids (C15) > Germacrenes

This compound is Molephantinin.
KEGG compound C09513

Cross-references
- CAS: 56221-98-8
- PubChem: 11704
- KNApSAcK: C00003334
- NIKKAJI: J55.546K
